Eugenol (cpd07339) in ModelSEED biochemistry

formula C10H12O2, charge 0, mass 164.0; SMILES C=CCc1ccc(O)c(OC)c1; InChIKey RRAFCDWBNXTKKO-UHFFFAOYSA-N

Synonyms: 1,3,4-Eugenol; 1-Hydroxy-2-methoxy-4-allylbenzene; 1-Hydroxy-2-methoxy-4-prop-2-enylbenzene; 1-Hydroxy-2-methoxy-4-propenylbenzene; 1-allyl-3-methoxy-4-hydroxybenzene; 1-allyl-4-hydroxy-3-methoxybenzene; 2-Hydroxy-5-allylanisole; 2-Methoxy-1-hydroxy-4-allylbenzene

KEGG C10453; MetaCyc CPD-6481; ChEBI 4917

Formed in:
- NADPH + Coniferyl acetate => NADP + Acetate + Eugenol (rxn23260, EC 1.1.1.318)
- NADPH + 8-Oxogeranial => NADP + 3 H+ + Eugenol (rxn36073, EC 1.1.1.71)
- NADH + 8-Oxogeranial => NAD + 3 H+ + Eugenol (rxn36074, EC 1.1.1.71)
Consumed in:
- NADP + Carboxylic acid + Eugenol <=> NADPH + H+ + Coniferyl ester (rxn16770, EC 1.1.1.318)
- NADP + Eugenol + Carboxylates <=> NADPH + H+ + Coniferyl-Esters (rxn23259, EC 1.1.1.318)
- S-Adenosyl-L-methionine + Eugenol <=> S-Adenosyl-homocysteine + H+ + O-Methyleugenol (rxn24200, EC 2.1.1.146)
- Eugenol + beta-Primeverose => H2O + eugenol O-beta-D-xylopyranosyl-(1->6)-O-beta-D-glucopyranoside (rxn48341)
- NADP + Eugenol + a carboxylate <=> NADPH + H+ + Coniferyl ester (rxn50087)
- UDP-glucose + Eugenol => UDP + H+ + eugenyl-O-beta-D-glucopyranoside (rxn57117)